Thermodynamics of the reactions of diaminopimelate epimerase (EC 5.1.1.7), NIST TECRDB

L,L-2,6-diaminoheptanedioate(aq) = meso-diaminoheptanedioate(aq)
  White P.J.; Lejeune B.; Work E.; Biochem. J.; 113 589 (1969). Method: manometry and spectrophotometry. Buffer: phosphate (0.1 mol dm-3).
  - K' 1.9, T 310.15 K, pH 7, rating B